# L21_leader regulon

Organism: Lactobacillus casei ATCC 334
Source: RegPrecise 3
Regulator type: RNA regulatory element
Size: 3 genes in 1 operons
Method: comparative genomics reconstruction; positions are relative to the first gene's start codon

Regulated operons:
Operon rplU-ysxB-rpmA
  Element: CCCTCCTATGCAACC... at -101 (score 45.2)
  rplU (LSEI_1646): LSU ribosomal protein L21p
  ysxB (LSEI_1645): FIG139598: Potential ribosomal protein
  rpmA (LSEI_1644): LSU ribosomal protein L27p

Biological process: Ribosome biogenesis
Regulator family: RF00559
Regulog: L21_leader - Lactobacillaceae
